A biochemical reaction

Equation
(5S,6S)-6-Amino-5-hydroxycyclohexa-1,3-diene-1-carboxylate <=> (1R,6S)-6-Amino-5-oxocyclohex-2-ene-1-carboxylate

Compounds
* (5S,6S)-6-Amino-5-hydroxycyclohexa-1,3-diene-1-carboxylate (C19830, C7H9NO3)
* (1R,6S)-6-Amino-5-oxocyclohex-2-ene-1-carboxylate (C19831, C7H9NO3)

Substrate-product pairs
* (5S,6S)-6-Amino-5-hydroxycyclohexa-1,3-diene-1-carboxylate / (1R,6S)-6-Amino-5-oxocyclohex-2-ene-1-carboxylate (RC02616)

Pathways
* Phenazine biosynthesis (map00405)
* Metabolic pathways (map01100)
* Biosynthesis of secondary metabolites (map01110)

Modules
* Pyocyanine biosynthesis, chorismate => pyocyanine (M00835)

This reaction is (5S,6S)-6-amino-5-hydroxycyclohexa-1,3-diene-1-carboxyate isomerase.
KEGG reaction R09707

Enzymes
* trans-2,3-dihydro-3-hydroxyanthranilate isomerase (EC 5.3.3.17)

Orthologs
* trans-2,3-dihydro-3-hydroxyanthranilate isomerase (phzF, K06998)

Cross-references
* RHEA: 28185
